Glucose metabolism in mammalian cells
Bench-to-bedside review: Glucose and stress conditions in the intensive care unit. Marie-Reine Losser, et al. Crit Care. 2010;14(4):231-231. PMC2945096, F1

Overview of glucose metabolism in mammalian cells. Glucose is known to be oxidized through cytoplasmic glycolysis to produce pyruvate. Pyruvate may be reduced into lactate by lactate dehydrogenase or it may enter the mitochondria to participate in the citric acid cycle and the production of ATP by the mitochondrial respiratory chain and ATPase. However, glucose can be involved in other pathways. Glycogen synthesis is a major way to store glucose in muscle and liver. In the polyol pathway, aldose reductase reduces toxic aldehyde to inactive alcohol and glucose to sorbitol and fructose. In reducing NADPH to NADP+, this enzyme may be deleterious by consuming the essential cofactor needed to regenerate reduced glutathione, an essential antioxidant factor in cells. The hexosamine pathway originates from glycolysis at the fructose-6-phosphate level. In this pathway, glutamine fructose-6-phosphate amidotransferase is involved in the synthesis of glucosamine-6-phosphate, which is ultimately converted to uridine diphosphate (UDP)-N-acetyl-glucosamine. This glucosamine is able to activate transcription factors such as Sp-1 and to induce the production of pro-inflammatory cytokines. Diacylglycerol, which activates isoforms of protein kinase C (PKC), may be produced from dihydroxyacetone phosphate. The PKC activation can induce several pro-inflammatory patterns, such as activation of the transcription factor NF-κB, and the production of NADPH oxidase or pro-inflammatory cytokines. The pentose phosphate pathway may use glucose-6-phosphate to produce pentoses for nucleic acid production. This pathway is also able to produce NADPH for use in lipid, nitric oxide and reduced glutathione production, and also the synthesis of reactive oxygen species by NADPH oxidase. Advanced glycation end product (AGE) synthesis is linked to high intracellular glucose concentrations. AGEs can induce cell dysfunction by modifying cell proteins, and extracellular matrix proteins, which changes signalling between the matrix and the cell, or by activating receptors for advanced glycation end products (RAGEs), which induce the production of the transcription factors NF-κB and TNF-α or other pro-inflammatory molecules. GLUT, glucose transporter.

Possible Homo sapiens genes, matched automatically to the figure's text: PRKCB, PRKCH, PRKD3, PRKCZ, WDTC1, PRKCA, SLC2A1, PRKCG, PRKCE, ENG, PRKCQ, PRKCD, TGFB1, PRKCI
